HynE, Alpha-ketoglutarate-dependent dioxygenase  (MITE MITE0000196; genpept QWP75301.1)

Organism: Lysobacter sp. K5869
Cluster: hypeptin (MIBiG BGC0002126)
Cofactors: a-Ketoglutaric acid, Fe
Auxiliary enzymes: HynA (nonribosomal peptide synthetase)

Reaction 1: hydroxylation. beta-hydroxylation of PCP-bound asparagine (anti)
  CC(C)(CO[PH](O)(O)O)C(O)C(O)NCCC(O)NCCSC(=O)[C@H](N)CC(N)=O => CC(C)(CO[PH](O)(O)O)C(O)C(O)NCCC(O)NCCSC(=O)[C@H](N)[C@H](O)C(N)=O (beta-hydroxylation of PCP-bound asparagine (anti)) [intermediate]
  reaction SMARTS: [#6:1]-[#6:2](-[#6:10](-[#8:22])-[#6:11](-[#7:13]-[#6:14]-[#6:15]-[#6:16](-[#7:18]-[#6:19]-[#6:20]-[#16:21]-[#6:23](=[#8:26])-[#6@:24](/[#7:27])-[#6:25]-[#6:28](=[#8:30])-[#7:29])-[#8:17])-[#8:12])(-[#6:4]-[#8:5]-[#15:6](-[#8:9])(-[#8:8])-[#8:7])-[#6:3]>>[#6:3]-[#6:2](-[#6:10](-[#8:22])-[#6:11](-[#7:13]-[#6:14]-[#6:15]-[#6:16](-[#7:18]-[#6:19]-[#6:20]-[#16:21]-[#6:23](=[#8:26])-[#6@:24](/[#7:27])-[#6@:25](\[#8])-[#6:28](=[#8:30])-[#7:29])-[#8:17])-[#8:12])(-[#6:4]-[#8:5]-[#15:6](-[#8:8])(-[#8:7])-[#8:9])-[#6:1]
  evidence: In vitro assay; doi:10.1002/anie.202102224

References: doi:10.1002/anie.202102224